Schematic illustrating the function and mechanism of GC cells-derived exo-miR-15b-3p in recipient cells
Exosomal transfer of miR-15b-3p enhances tumorigenesis and malignant transformation through the DYNLT1/Caspase-3/Caspase-9 signaling pathway in gastric cancer. Shuchun Wei, et al. J Exp Clin Cancer Res. 2020;39:32. PMC7011526, F8

Schematic illustrating the function and mechanism of GC cells-derived exo-miR-15b-3p in recipient cells. The exo-miR-15b-3p released by GC cells promotes the proliferation, migration, invasion and inhibits apoptosis of recipient cells via the DYNLT1/Caspase-3/Caspase-9 signaling pathway, thereby promoting tumorigenesis and malignant transformation. Serum exo-miR-15b-3p may function as a potential GC diagnostic biomarker
